# BAF250b E3 ligase
Type: complex
Organism: Homo sapiens
Identifier: SIGNOR-C522
Members: RBX1, CUL2, ELOC, ARID1B

Targets:
1. BAF250b E3 ligase (complex) down-regulates the activity of Histone H2B (protein family) by ubiquitination. PMID 20086098